dihydroprecondylocarpine acetate (cpd38293) in ModelSEED biochemistry

formula C23H29N2O4, charge 1; SMILES CCC1C=[N+]2CCc3c([nH]c4ccccc34)[C@@](COC(C)=O)(C(=O)OC)[C@H]1CC2; InChIKey QXQMGTOURBIIKD-RUMUXARQSA-N

Synonyms: (6S,7S)-7-(acetoxymethyl)-5-ethyl-7-(methoxycarbonyl)-1,2,5,6,7,8-hexahydro-3,6-ethanoazonino[5,4-b]indol-3-ium

MetaCyc CPD-21550; ChEBI 142770

Consumed in:
- NADP + dihydroprecondylocarpine acetate <=> NADPH + H+ + precondylocarpine acetate (rxn54500)
- dihydroprecondylocarpine acetate <=> Acetate + 2 H+ + Catharanthine (rxn54501)
- dihydroprecondylocarpine acetate <=> Acetate + H+ + Tabersonine (rxn54502)
- NADPH + dihydroprecondylocarpine acetate <=> NADP + Acetate + (+)-vincadifformine (rxn54503)
- dihydroprecondylocarpine acetate <=> dihydroprecondylocarpine acetate (enamine form) (rxn57213)